Causal activity model. Organism: Mus musculus.

1. 5'-nucleotidase activity, enabled by Nt5c [direct assay: PMID 6301357]
   part of: dTMP catabolic process [PMID 6301357]
   provides input for step 4 (Upp1 thymidine phosphorylase activity) [direct assay: PMID 6301357]; step 3 (Tymp thymidine phosphorylase activity) [direct assay: PMID 6301357]
2. 5'-nucleotidase activity, enabled by Nt5c3 [sequence orthology: GO_REF:0000008]
   part of: dTMP catabolic process [GO_REF:0000008]
   provides input for step 4 (Upp1 thymidine phosphorylase activity) [sequence orthology: GO_REF:0000008]; step 3 (Tymp thymidine phosphorylase activity) [sequence orthology: GO_REF:0000008]
3. thymidine phosphorylase activity, enabled by Tymp [mutant phenotype: PMID 12077348]
   occurs in: cytosol
   part of: dTMP catabolic process [PMID 12077348]
   provides input for step 5 (Dpyd dihydropyrimidine dehydrogenase (NADP+) activity) [mutant phenotype, sequence orthology: GO_REF:0000008, PMID 12077348]
4. thymidine phosphorylase activity, enabled by Upp1 [mutant phenotype: PMID 12077348]
   occurs in: cytosol
   part of: dTMP catabolic process [PMID 12077348]
   provides input for step 5 (Dpyd dihydropyrimidine dehydrogenase (NADP+) activity) [mutant phenotype, sequence orthology: GO_REF:0000008, PMID 12077348]
5. dihydropyrimidine dehydrogenase (NADP+) activity, enabled by Dpyd [sequence orthology: PMID 8083224]
   occurs in: cytosol [PMID 12651209]
   part of: dTMP catabolic process [PMID 8083224]
   provides input for step 6 (Dpys dihydropyrimidinase activity) [sequence orthology: GO_REF:0000008]
6. dihydropyrimidinase activity, enabled by Dpys [sequence orthology: GO_REF:0000008]
   occurs in: cytosol [GO_REF:0000008]
   part of: dTMP catabolic process [GO_REF:0000008]
   provides input for step 7 (Upb1 beta-ureidopropionase activity) [sequence orthology: GO_REF:0000008]
7. beta-ureidopropionase activity, enabled by Upb1 [sequence orthology: PMID 22525402]
   occurs in: cytosol
   part of: dTMP catabolic process [PMID 15385443]
   provides input for step 8 (transporter activity) [sequence orthology: GO_REF:0000008]
8. transporter activity
   provides input for step 9 (Agxt2 (R)-3-amino-2-methylpropionate:pyruvate transaminase activity) [sequence orthology: GO_REF:0000008]
9. (R)-3-amino-2-methylpropionate:pyruvate transaminase activity, enabled by Agxt2 [sequence orthology: GO_REF:0000008]
   occurs in: mitochondrion [PMID 23023372]

Gene products: Agxt2, Dpyd, Dpys, Nt5c, Nt5c3, Tymp, Upb1, Upp1

Model: dTMP catabolic process (Mouse)